EC 5.5.1.6, chalcone isomerase (SABIO-RK enzyme)
Other names: flavanone lyase (decyclizing); chalcone-flavanone isomerase
Class: Isomerases > Intramolecular lyases > Intramolecular lyases

Reactions measured:
- Naringenin <-> Naringenin chalcone
- Flavanone <-> 2'-Hydroxychalcone
- Isoliquiritigenin <-> Liquiritigenin
- 2',4'-Dihydroxychalcone <-> 7-Hydroxyflavanone
- 4,2'-Dihydroxychalcone <-> 4'-Hydroxyflavanone